# hsa-miR-4449

Organism: Homo sapiens
Source: DIANA-TarBase

Experimentally supported targets (3):
ZFHX3 SEPTIN9 CSTF1
